A KEGG ortholog group

[Functional classification]
- KEGG Orthology (KO) > Not Included in Pathway or Brite > Unclassified: signaling and cellular processes > Signaling proteins

This ortholog is extent of cell elongation protein 1.
KEGG ortholog K22448
Symbol: ECE1

[References]
- Moyes DL et al. Candidalysin is a fungal peptide toxin critical for mucosal infection. Nature 532:64-8 (2016) doi:10.1038/nature17625
